Vmn1r50 (MGI:MGI:2148515)
GO-CAM causal activity model. Organism: Mus musculus.

Annotated activities:
- Vmn1r50 acts causally upstream of or within sensory perception of chemical stimulus [PMID 11116090]
- Vmn1r50 has signaling receptor activity [PMID 11116090]